Organism: Bacteroides fragilis (strain YCH46)

Sub-pathway: L-histidine from 5-phospho-alpha-D-ribose 1-diphosphate
Step 1 of 9: ATP phosphoribosyltransferase, gene hisG (BF3190), UniProt Q64RE6, EC 2.4.2.17
  1-(5-phospho-beta-D-ribosyl)-ATP + diphosphate = 5-phospho-alpha-D-ribose 1-diphosphate + ATP [RHEA:18473]
  Cofactors: Mg(2+)
  Regulation: Feedback inhibited by histidine.
  Location: Cytoplasm
  Evidence for the pathway: by sequence model
Step 4 of 9: 1-(5-phosphoribosyl)-5-[(5-phosphoribosylamino)methylideneamino] imidazole-4-carboxamide isomerase, gene hisA (BF3054), UniProt Q64RT1, EC 5.3.1.16
  1-(5-phospho-beta-D-ribosyl)-5-[(5-phospho-beta-D-ribosylamino)methylideneamino]imidazole-4-carboxamide = 5-[(5-phospho-1-deoxy-D-ribulos-1-ylimino)methylamino]-1-(5-phospho-beta-D-ribosyl)imidazole-4-carboxamide [RHEA:15469]
  Location: Cytoplasm
  Evidence for the pathway: by sequence model
Step 5 of 9: Imidazole glycerol phosphate synthase subunit HisF, gene hisF (BF3053), UniProt Q64RT2, EC 4.3.2.10
  5-[(5-phospho-1-deoxy-D-ribulos-1-ylimino)methylamino]-1-(5-phospho-beta-D-ribosyl)imidazole-4-carboxamide + L-glutamine = D-erythro-1-(imidazol-4-yl)glycerol 3-phosphate + 5-amino-1-(5-phospho-beta-D-ribosyl)imidazole-4-carboxamide + L-glutamate + H(+) [RHEA:24793]
  Location: Cytoplasm
  Evidence for the pathway: by sequence model
Step 5 of 9: Imidazole glycerol phosphate synthase subunit HisH, gene hisH (BF3055), UniProt Q64RT0, EC 4.3.2.10, 3.5.1.2
  5-[(5-phospho-1-deoxy-D-ribulos-1-ylimino)methylamino]-1-(5-phospho-beta-D-ribosyl)imidazole-4-carboxamide + L-glutamine = D-erythro-1-(imidazol-4-yl)glycerol 3-phosphate + 5-amino-1-(5-phospho-beta-D-ribosyl)imidazole-4-carboxamide + L-glutamate + H(+) [RHEA:24793]
  L-glutamine + H2O = L-glutamate + NH4(+) [RHEA:15889]
  Location: Cytoplasm
  Evidence for the pathway: by sequence model
Step 6 of 9: Histidine biosynthesis bifunctional protein HisB, gene hisB (BF3187), UniProt Q64RE9, EC 3.1.3.15, 4.2.1.19
  D-erythro-1-(imidazol-4-yl)glycerol 3-phosphate = 3-(imidazol-4-yl)-2-oxopropyl phosphate + H2O [RHEA:11040]
  L-histidinol phosphate + H2O = L-histidinol + phosphate [RHEA:14465]
  Cofactors: Mg(2+)
  Location: Cytoplasm
  Evidence for the pathway: by sequence model
Step 7 of 9: Histidinol-phosphate aminotransferase, gene hisC (BF3188), UniProt Q64RE8, EC 2.6.1.9
  L-histidinol phosphate + 2-oxoglutarate = 3-(imidazol-4-yl)-2-oxopropyl phosphate + L-glutamate [RHEA:23744]
  Cofactors: pyridoxal 5'-phosphate
  Evidence for the pathway: by sequence model
Step 8 of 9: Histidine biosynthesis bifunctional protein HisB, gene hisB (BF3187), UniProt Q64RE9, EC 3.1.3.15, 4.2.1.19
  D-erythro-1-(imidazol-4-yl)glycerol 3-phosphate = 3-(imidazol-4-yl)-2-oxopropyl phosphate + H2O [RHEA:11040]
  L-histidinol phosphate + H2O = L-histidinol + phosphate [RHEA:14465]
  Cofactors: Mg(2+)
  Location: Cytoplasm
  Evidence for the pathway: by sequence model
Step 9 of 9: Histidinol dehydrogenase, gene hisD (BF3189), UniProt Q64RE7, EC 1.1.1.23
  L-histidinol + 2 NAD(+) + H2O = L-histidine + 2 NADH + 3 H(+) [RHEA:20641]
  Cofactors: Zn(2+)
  Function: Catalyzes the sequential NAD-dependent oxidations of L-histidinol to L-histidinaldehyde and then to L-histidine.
  Evidence for the pathway: by sequence model

Pathway: L-histidine biosynthesis (amino-acid biosynthesis) in Bacteroides fragilis (strain YCH46).
